lysP
Escherichia coli K-12 MG1655, RegulonDB 14.5

Location: 2247063-2248532, reverse strand
Promoter sequences: the transcription start is the capital letter

Genes in order:
1. lysP (b2156): lysine:H+ symporter

Transcription units:
- lysP, from promoter lysPp (sigma70), start -28 from lysP, sequence gtgtcttataaccgtgtatttctgccggaaggattgccaatcgtctgctacaatcgcgccTcatttttaagatggatagca; activated by ArgP, Lrp. Weak evidence, PMID 21441513, 21890697, 18424527, 9254708.
